hsa-miR-6750-5p
Homo sapiens, miRTarBase

Content: experimentally tested microRNA to target interactions; genes are those of the organism named

Weak evidence from HITS-CLIP, PMID 19536157 (2):
MPPE1, NUP85

Weak evidence from HITS-CLIP, PMID 23313552 (2):
- CAMKK2 (calcium/calmodulin dependent protein kinase kinase 2)
- FKBP15 (FKBP prolyl isomerase family member 15)

Weak evidence from HITS-CLIP, PMID 23824327 (4):
BHLHE40 BMPR1A CASTOR2 TM9SF4

Weak evidence from HITS-CLIP, PMID 24906430 (1):
HMGN5

Weak evidence from HITS-CLIP, PMID 27418678 (2):
- RPS6KA5 (ribosomal protein S6 kinase A5)
- ZNF500 (zinc finger protein 500)

Weak evidence from PAR-CLIP, PMID 20371350 (3):
- ACTR2 (actin related protein 2)
- HSPA1B (heat shock protein family A (Hsp70) member 1B)
- NPTX1 (neuronal pentraxin 1)

Weak evidence from PAR-CLIP, PMID 21572407 (7):
C19orf12 INCENP MYH2 PPP1CB PPP2CA RAP1A SOBP

Weak evidence from PAR-CLIP, PMID 22012620 (8):
- ATXN1L (ataxin 1 like)
- EIF4E3 (eukaryotic translation initiation factor 4E family member 3)
- LDHD (lactate dehydrogenase D)
- NPEPPS (aminopeptidase puromycin sensitive)
- POLR2E (RNA polymerase II, I and III subunit E)
- QSER1 (glutamine and serine rich 1)
- THUMPD3 (THUMP domain 3 tRNA guanosine methyltransferase)
- TMEM119 (transmembrane protein 119)

Weak evidence from PAR-CLIP, PMID 22100165 (2):
- NPTX2 (neuronal pentraxin 2)
- SMOC1 (SPARC related modular calcium binding 1)

Weak evidence from PAR-CLIP, PMID 22291592 (1):
- SNX17 (sorting nexin 17)

Weak evidence from PAR-CLIP, PMID 23446348 (2):
- SLC25A36 (solute carrier family 25 member 36)
- GTF2IRD2 (GTF2I repeat domain containing 2)

Weak evidence from PAR-CLIP, PMID 23592263 (24):
NUFIP2 HLA-B UHMK1 RNLS ZFAND2B ERGIC2 AGO2 AP2M1 UCHL5 DLX2 NAT9 CST9 DVL3 HIRIP3 UBA1 GBA2 GABPB1 REL RPRD2 M6PR BICRAL TUBB2A C3orf80 PHF12

Weak evidence from PAR-CLIP, PMID 24398324 (1):
NCOA2

Weak evidence from PAR-CLIP, PMID 26701625 (10):
- TUBB (tubulin beta class I)
- RBM38 (RNA binding motif protein 38)
- STK35 (serine/threonine kinase 35)
- FKBP4 (FKBP prolyl isomerase 4)
- GABRQ (gamma-aminobutyric acid type A receptor subunit theta)
- EREG (epiregulin)
- HLA-C (major histocompatibility complex, class I, C)
- MLF2 (myeloid leukemia factor 2)
- SOCS7 (suppressor of cytokine signaling 7)
- NRGN (neurogranin)

Weak evidence from PAR-CLIP, PMID 27292025 (3):
- PPIA (peptidylprolyl isomerase A)
- PHB2 (prohibitin 2)
- BMP8A (bone morphogenetic protein 8a)
